flupyradifurone
Rattus norvegicus, Comparative Toxicogenomics Database, MeSH C000606086

Interactions in context:
- flupyradifurone inhibits the reaction [Acetylcholine results in increased activity of [CHRNA4 protein binds to CHRNA4 protein binds to CHRNA4 protein binds to CHRNB2 protein binds to CHRNB2 protein]] (PMID 39800138)
- flupyradifurone inhibits the reaction [Acetylcholine results in increased activity of [CHRNA4 protein binds to CHRNA4 protein binds to CHRNB2 protein binds to CHRNB2 protein binds to CHRNB2 protein]] (PMID 39800138)
- flupyradifurone results in increased activity of [CHRNA4 protein binds to CHRNA4 protein binds to CHRNA4 protein binds to CHRNB2 protein binds to CHRNB2 protein] (PMID 39800138)
- flupyradifurone results in increased activity of [CHRNA4 protein binds to CHRNA4 protein binds to CHRNB2 protein mutant form binds to CHRNB2 protein mutant form binds to CHRNB2 protein mutant form] (PMID 39800138)
- flupyradifurone results in increased activity of [CHRNA4 protein binds to CHRNB2 protein] (PMID 39800138)
